MS4A2: innate immunity interactions
Curated in InnateDB. Organism: Homo sapiens.

FCER1A directly interacts with MS4A2 (direct interaction). anti bait coimmunoprecipitation, PMID 15642744
FCER1A, MS4A2 and FCER1G forms a complex (complex assembly). anti bait coimmunoprecipitation, PMID 15642744
GATA1 physically associates with the MS4A2 promoter (physical association). chromatin immunoprecipitation assay, mast cell, leukemia cell line, PMID 24639354
GATA2 physically associates with MS4A2 promoter (physical association). chromatin immunoprecipitation assay, mast cell, peripheral blood, PMID 24639354
GATA2 physically associates with the MS4A2 promoter (physical association). chromatin immunoprecipitation assay, mast cell, leukemia cell line, PMID 24639354
LYn directly interacts with MS4A2 (direct interaction). far western blotting, basophilic leukemia cell line, PMID 8071371
MS4A2 physically associates with AKT1 (physical association). anti bait coimmunoprecipitation, basophilic leukemia cell, PMID 19356729
MS4A2 physically associates with FceRI proteins (physical association). coimmunoprecipitation, basophilic leukemia cell line, PMID 9379041
MS4A2 physically associates with GRB2 (physical association). pull down, basophilic leukemia cell, PMID 8910399
MS4A2 physically associates with HSP90AA1 (physical association). anti bait coimmunoprecipitation, basophilic leukemia cell, PMID 19356729
MS4A2 physically associates with LYN (physical association). anti bait coimmunoprecipitation, basophilic leukemia cell, PMID 19356729
MS4A2 physically associates with LYN (physical association). coimmunoprecipitation, PMID 1370575
MS4A2 physically associates with LYN (physical association). coimmunoprecipitation, mast cell, mastocytoma cell line, PMID 8119935
MS4A2 physically associates with LYN (physical association). pull down, basophilic leukemia cell, PMID 8910399
MS4A2 physically associates with LYN (physical association). pull down, monocyte, histiocytic lymphoma cell, PMID 22845063
MS4A2 physically associates with PLCG1 (physical association). pull down, basophilic leukemia cell, PMID 8910399
MS4A2 physically associates with PRKCD (physical association). anti bait coimmunoprecipitation, basophilic leukemia cell line, PMID 19356729
MS4A2 physically associates with PTPN11 (physical association). coimmunoprecipitation, basophilic leukemia cell line, PMID 9379041
MS4A2 physically associates with PTPN11 (physical association). pull down, basophilic leukemia cell line, PMID 9379041
MS4A2 physically associates with PTPN6 (physical association). coimmunoprecipitation, basophilic leukemia cell line, PMID 9379041
MS4A2 physically associates with SHC1 (physical association). pull down, basophilic leukemia cell, PMID 8910399
MS4A2 physically associates with SYK (physical association). pull down, basophilic leukemia cell, PMID 8910399
PTPN11 dephosphorylates MS4A2 (dephosphorylation reaction; MS4A2 as enzyme target, PTPN11 as enzyme). phosphatase assay, basophilic leukemia cell line, PMID 9379041
PTPN6 dephosphorylates MS4A2 (dephosphorylation reaction; PTPN6 as enzyme, MS4A2 as enzyme target). phosphatase assay, basophilic leukemia cell line, PMID 9379041
SPI1 physically associates with the MS4A2 promoter (physical association). chromatin immunoprecipitation assay, mast cell, leukemia cell line, PMID 24639354
SYK directly interacts with MS4A2 (direct interaction). far western blotting, basophilic leukemia cell line, PMID 8071371
SYK physically associates with MS4A2 (physical association). pull down, basophilic leukemia cell line, PMID 8071371